Guanosine Deoxyribonucleotide De Novo Biosynthesis

ModelSEED biochemistry holds 5 reactions in this class.

Broader classes: Purine Deoxyribonucleotide De Novo Biosynthesis; Purine Nucleotide De Novo Biosynthesis; 2'-Deoxyribonucleotide Biosynthesis; Purine Nucleotide Biosynthesis; Nucleoside and Nucleotide Biosynthesis

Pathways whose reactions all fall in this class (1):
- guanosine deoxyribonucleotides de novo biosynthesis I (2 reactions)
Reactions placed directly in the class:
RXN0-748.c (rxn26476): GDP + Reduced-NrdH-Proteins <=> H2O + dGDP + Oxidized-NrdH-Proteins. EC 1.17.4.-
unnamed reaction (rxn42885): H2O + CO2 => GTP + Formate + H+. EC 1.1.98.6
RXN0-746.c (rxn26474): GTP + 2 H+ + Reduced-flavodoxins <=> H2O + dGTP + Oxidized-flavodoxins